Data on one enzyme class from the literature (BRENDA) (part 1 of 2)

Hughes, R.K.; Wu, Z.; Robinson, D.S.; Hardy, D.; West, S.I.; Fairhurst, S.A.; Casey, R. Characterization of authentic recombinant pea-seed lipoxygenases with distinct properties and reaction mechanisms (1998), Biochem. J., 333, 33-43.
Organisms: Pisum sativum
Reaction and mechanism: 2 linoleate + 2 O2 = (10E,12Z)-9-hydroperoxy-10,12-octadecadienoate + (9Z,11E)-13-hydroperoxy-9,11-octadecadienoate (reaction mechanism is different from LOX-3); 2 linoleate + 2 O2 = (9S,10E,12Z)-9-hydroperoxy-10,12-octadecadienoate + (9Z,11E,13S)-13-hydroperoxy-9,11-octadecadienoate (the reaction mechanism is different from LOX-2)
Substrates and products: linoleate + O2 -> (10E,12Z)-9-hydroperoxy-10,12-octadecadienoate + (9Z,11E)-13-hydroperoxy-9,11-octadecadienoate (product: the ratio of (9Z,11E)-13-hydroperoxy-11,13-octadecadienoate to (10E,12Z)-9-hydroperoxy-10,12-octadecadienoate is 1:2 for pea seed LOX-3 and recombinant LOX-3. The R/S stereoconfiguration of the products is not determined); linoleate + O2 -> (10E,12Z)-9-hydroperoxy-10,12-octadecadienoate + (9Z,11E)-13-hydroperoxy-9,11-octadecadienoate (product: the ratio of (9Z,11E)-13-hydroperoxy-9,11-octadecadienoate to (10E,12Z)-9-hydroperoxy-10,12-octadecadienoate is 4:1 for LOX-2 from from pea seed and 7:1 for the recombinant enzyme LOX-2. The R/S stereoconfiguration of the product is not determined)
KM: 0.3 mM for linoleate (pH 6.3, 25°C, recombinant enzyme and enzyme from pea seed); 6.7 mM for linoleate (pH 6.3, 25°C, recombinant enzyme and enzyme from pea seed); 6.9 mM for linoleate (pH 6.3, 25°C, recombinant enzyme and enzyme from pea seed)
kcat: 2 s-1 for linoleate (pH 6.3, 25°C, recombinant enzyme and enzyme from pea seed); 65 s-1 for linoleate (pH 6.3, 25°C, recombinant enzyme); 78 s-1 for linoleate (pH 6.3, 25°C, enzyme from pea seed)
kcat/KM: 6.7 mM-1 s-1 for linoleate (pH 6.3, 25°C, recombinant enzyme and enzyme from pea seed); 9.4 mM-1 s-1 for linoleate (pH 6.3, 25°C, recombinant enzyme and enzyme from pea seed); 12.2 mM-1 s-1 for linoleate (pH 6.3, 25°C, recombinant enzyme and enzyme from pea seed)
Specific activity: 1.2 µmol/min/mg (enzyme from pea seed); 18 µmol/min/mg (recombinant enzyme); 40 µmol/min/mg (recombinant enzyme); 48 µmol/min/mg (enzyme from pea seed)
Source tissue: seed
Subunits: x * 97000, SDS-PAGE; x * 94000, SDS-PAGE; x * 97134, calculated from sequence; x * 97628, calculated from sequence
Molecular weight: 94000 Da (x * 94000, SDS-PAGE); 97000 Da (x * 97000, SDS-PAGE); 97134 Da (x * 97134, calculated from sequence); 97628 Da (x * 97628, calculated from sequence)
pH optimum: 5.6-6.5 (enzyme from pea seed); 5.7-6.7 (recombinant enzyme); 5.8-6.4 (recombinant enzyme and enzyme from pea seed)
Cloning: expression in Escherichia coli

Hughes, R.K.; West, S.I.; Hornostaj, A.R.; Lawson, D.M.; Fairhurst, S.A.; Sanchez, R.O.; Hough, P.; Robinson, B.H.; Casey, R. Probing a novel potato lipoxygenase with dual positional specificity reveals primary determinants of substrate binding and requirements for a surface hydrophobic loop and has implications for the role of lipoxygenases in tubers (2001), Biochem. J., 353, 345-355.
Organisms: Solanum tuberosum
Substrates and products: linoleate + O2 -> (10E,12Z)-9-hydroperoxy-10,12-octadecadienoate + (9Z,11E)-13-hydroperoxy-9,11-octadecadienoate (product: dual positional specificity: the enzyme produces roughly equimolar amounts of (10E,12Z)-9-hydroperoxy-10,12-octadecadienoate and (9Z,11E)-13-hydroperoxy-9,11-octadecadienoate. The R/S stereoconfiguration of the products is not determined); the enzyme catalyzes oxidation of arachidonate with lower activity
KM: 0.2 mM for linoleate (pH 5.5, 25°C)
kcat: 106 s-1 for linoleate (pH 5.5, 25°C)
kcat/KM: 530 mM-1 s-1 for linoleate (pH 5.5, 25°C)
Specific activity: 65 µmol/min/mg
Source tissue: tuber (potato 13/9-LOX is only a minor component of the total LOX population in tubers)
Variants: I437L (KM-value for linoleate is 114% of wild-type value, kcat/Km for linoleate is 83% of wild-type value. Positional specificity 13-hydroperoxy-(10E,12Z)-octadecadienoate/9-hydroperoxy-(10E,12Z)-octadecadienoate is 0.7 (compared to 0.8 in reaction with wild-type enzyme)); V570I (KM-value for linoleate is 61% of wild-type value, kcat/Km for linoleate is 367% of wild-type value. Positional specificity 13-hydroperoxy-(10E,12Z)-octadecadienoate/9-hydroperoxy-(10E,12Z)-octadecadienoate is 0.6 (compared to 0.8 in reaction with wild-type enzyme)); V580F (KM-value for linoleate is 384% of wild-type value, kcat/Km for linoleate is 4% of wild-type value. Positional specificity 13-hydroperoxy-(10E,12Z)-octadecadienoate/9-hydroperoxy-(10E,12Z)-octadecadienoate is 0.9 (compared to 0.8 in reaction with wild-type enzyme))
pH optimum: 5.5
pH range: 4.5-7 (pH 4.5: about 45% of maximal activity, pH 7.0: about 55% of maximal activity)
Cloning: expression in Escherichia col BL21(DE3)

Cho, K.; Jang, S.; Huon, T.; Park, S.; Han, O. Biochemical characterization of the dual positional specific maize lipoxygenase and the dependence of lagging and initial burst phenomenon on pH, substrate, and detergent during pre-steady state kinetics (2007), J. Biochem. Mol. Biol., 40, 100-106.
Organisms: Zea mays
Substrates and products: linoleate + O2 -> (10E,12Z)-9-hydroperoxy-10,12-octadecadienoate + (9Z,11E)-13-hydroperoxy-9,11-octadecadienoate (the dual positional specific maize lipoxygenase is not able to catalyze the oxidation of trilinolein or trilinolenin even in the presence of detergent. The enzyme seems to ultilize only free fatty acid as a substrate. The solubilization of substrate involves the incorporation of substrate molecules into the detergent micelles, which leads to decreased availability of effective free fatty acids for binding with the LOX enzyme. The unique initial burst phenomenon of the maize LOX observed in the oxidation of linoleate at low pH may also be attributed to the availability of free fatty acids as substrates)
Inhibitors (-): beta-cyclodextrin

Gardner, H.W. Soybean lipoxygenase-1 enzymically forms both (9S)- and (13S)-hydroperoxides from linoleic acid by a pH-dependent mechanism (1989), Biochim. Biophys. Acta, 1001, 274-281.
Organisms: Glycine max
Substrates and products: linoleate + O2 -> (9S,10E,12Z)-9-hydroperoxy-10,12-octadecadienoate + (9Z,11E,13S)-13-hydroperoxy-9,11-octadecadienoate (soybean lipoxygenase-1 produces a preponderance of two chiral products from linoleic acid, (9Z,11E,13S)-13-hydroperoxy-9,11-octadecadienoate and (9S,10E,12Z)-9-hydroperoxy-10,12-octadecadienoate. (9Z,11E,13S)-13-hydroperoxy-9,11-octadecadienoate is generated at all pH values, but in the presence of Tween 20, (9S,10E,12Z)-9-hydroperoxy-10,12-octadecadienoate does not form at pH values above 8.5. As the pH decreases below 8.5, the proportion of (9S,10E,12Z)-9-hydroperoxy-10,12-octadecadienoate increases linearly until at pH 6 it constitutes about 25% of the chiral products attributed to enzymic action. Below pH 6, lipoxygenase activity is barely measurable, and the hydroperoxide product arises mainly from autoxidation and possibly non-enzymic oxygenation of the pentadienyl radical formed by the enzyme. The change in percent enzymically formed 9-hydroperoxide between pH 6.0 and 8.5 parallels the pH plot of a sodium linoleate/linoleic acid titration. It is concluded that the (9S)-hydroperoxide is formed only from the nonionized carboxylic acid form of linoleic acid. Methyl esterification of linoleic acid blocks the formation of the (9S,10E,12Z)-9-hydroperoxy-10,12-octadecadienoate by lipoxygenase-1, but not the (13S)-hydroperoxide. Since the hydroperoxydiene moieties of the (9S)- and (13S)-hydroperoxides are spatially identical when the molecules are arranged head to tail in opposite orientations, it is suggested that the carboxylic acid form of the substrate can arrange itself at the active site in either orientation, but the carboxylate anion can be positioned only in one orientation. Active-site model for soybean lipoxygenase-1)

Palmieri-Thiers, C.; Canaan, S.; Brunini, V.; Lorenzi, V.; Tomi, F.; Desseyn, J.L.; Garscha, U.; Oliw, E.H.; Berti, L.; Maury, J. A lipoxygenase with dual positional specificity is expressed in olives (Olea europaea L.) during ripening (2009), Biochim. Biophys. Acta, 1791, 339-346.
Organisms: Olea europaea
Substrates and products: linoleate + O2 -> (9S,10E,12Z)-9-hydroperoxy-10,12-octadecadienoate + (9Z,11E,13R)-13-hydroperoxy-9,11-octadecadienoate (the catalytic efficiency of the recombinant olive LOX was significantly higher for linoleic acid hydroperoxidation than for linolenic acid hydroperoxidation; product: dual positional specificity: the enzyme forms (9S,10E,12Z)-9-hydroperoxy-10,12-octadecadienoate and (9Z,11E,13R)-13-hydroperoxy-9,11-octadecadienoate in a 2:1 ratio, the products are predominantly in 9S and 13R configuration); linolenate + O2 -> ? (the catalytic efficiency of the recombinant olive LOX is significantly higher for linoleic acid hydroperoxidation than for linolenic acid hydroperoxidation)
Inhibitors (-): nordihydroguaiaretic acid (noncompetitive); propyl gallate (competitive)
Ki: 0.00188 mM for propyl gallate (25°C); 0.00409 mM for nordihydroguaiaretic acid (25°C)
KM: 0.175 mM for linoleate (25°C); 0.344 mM for linolenate (25°C)
kcat: 47.8 s-1 for linolenate (25°C); 48.6 s-1 for linoleate (25°C)
kcat/KM: 139 mM-1 s-1 for linolenate (25°C); 278 mM-1 s-1 for linoleate (25°C)
Specific activity: 23.4 µmol/min/mg
Function: physiological function (the 9/13-LOX is associated with the ripening and senescence processes. Due to its dual positional specificity and its expression pattern, its contribution to the elaboration of the olive oil aroma might be considered)
Localisation: cytosol (likely confined to the cytosol, because it contains neither consensus targeting nor retention signals for any organelles)
Source tissue: fruit (detected in all olive developmental and ripening stages from green small fruits to black or senescent fruits. Mainly expressed at late developmental stages)
Subunits: x * 98000, SDS-PAGE; x * 98400, calculated from sequence
Molecular weight: 98000 Da (x * 98000, SDS-PAGE); 98400 Da (x * 98400, calculated from sequence)
pH optimum: 6
pI: 5.95 (calculated from sequence)
Cloning: expression in Escherichia coli

Hughes, R.K.; Lawson, D.M.; Hornostaj, A.R.; Fairhurst, S.A.; Casey, R. Mutagenesis and modelling of linoleate-binding to pea seed lipoxygenase (2001), Eur. J. Biochem., 268, 1030-1040.
Organisms: Pisum sativum
Substrates and products: linoleate + O2 -> (10E,12Z)-9-hydroperoxy-10,12-octadecadienoate + (9Z,11E)-13-hydroperoxy-9,11-octadecadienoate (identification of some of the primary determinants at the catalytic centre of pea 9/13-LOX. Validation of a model of linoleate-binding to this enzyme. Evidence is provided that the primary determinants of pocket volume and conformation are more important than substrate orientation in pea lipoxygenase catalysis. Inverse models may account for the positional specificity of only selected plant lipoxygenases; product: ratio of (9Z,11E)-13-hydroperoxy-9,11-octadecadienoate to (10E,12Z)-9-hydroperoxy-10,12-octadecadienoate: 1.1 (wild-type enzyme), 1.6 (mutant enzyme T579S), 1.5 (mutant enzyme V570I), 1.4 (mutant enzyme T579F), 1.3 (mutant enzyme F580A), 0.9 (mutant enzyme L569V), 1.7 (mutant enzyme W523A), 1.3 (mutant enzyme F580V))
KM: 0.9 mM for linoleate (wild-type enzyme)
kcat: 65 s-1 for linoleate (wild-type enzyme)
kcat/KM: 74 mM-1 s-1 for linoleate (wild-type enzyme)
Variants: F580A (kcat/KM for linoleate hydroperoxidation is increased by 35%); F580A (possesses activity profile that is similar to wild-type); F580V (possesses activity profile that is similar to wild-type); K578/T579RS (possesses activity profile that is similar to wild-type); L569V (kcat/KM for linoleate hydroperoxidation is reduced by 38%); T579F (kcat/KM for linoleate hydroperoxidation is reduced by 89%); T579S (possesses activity profile that is similar to wild-type); V570I (possesses activity profile that is similar to wild-type); W523A (kcat/KM for linoleate hydroperoxidation is reduced by 98%)
Subunits: x * 100000, wild-type enzyme and mutant enzymes T579F, L569V and W523A, SDS-PAGE
Molecular weight: 100000 Da (x * 100000, wild-type enzyme and mutant enzymes T579F, L569V and W523A, SDS-PAGE)
Cloning: sequence comparison and homology modelling

Santino, A.; De Paolis, A.; Gallo, A.; Quarta, A.; Casey, R.; Mita, G. Biochemical and molecular characterization of hazelnut (Corylus avellana) seed lipoxygenases (2003), Eur. J. Biochem., 270, 4365-4375.
Organisms: Corylus avellana
Substrates and products: linoleate + O2 -> (9S,10E,12Z)-9-hydroperoxy-10,12-octadecadienoate + (9Z,11E,13S)-13-hydroperoxy-9,11-octadecadienoate (product: (9S,10E,12Z)-9-hydroperoxy-10,12-octadecadienoate is the main product (about 70% of the total hydroperoxides), predominantly S configuration)
Source tissue: seed (detected in all developmental stages, negligible activity in mature seed)
pH optimum: 6

Hornung, E.; Kunze, S.; Liavonchanka, A.; Zimmermann, G.; Kühn, D.; Fritsche, K.; Renz, A.; Kühn, H.; Feussner, I. Identification of an amino acid determinant of pH regiospecificity in a seed lipoxygenase from Momordica charantia (2008), Phytochemistry, 69, 2774-2780.
Organisms: Momordica charantia
Substrates and products: linoleate + O2 -> (10E,12Z)-9-hydroperoxy-10,12-octadecadienoate + (9Z,11E)-13-hydroperoxy-9,11-octadecadienoate (according to their positional specificity of linoleic acid oxygenation plant LOX can be classified into linoleate 9-lipoxygenases and linoleate 13-lipoxygenases. A critical valine is detected at the active site of 9-LOX. In contrast, more bulky phenylalanine or histidine residues are found at this position in 13-LOX. Cloning of LOX-isoform from Momordica charantia and multiple amino acid alignments indicate the existence of a glutamine (Gln599) at the position where 13-LOX usually carry histidine or phenylalanine residues. Analyzing the pH-dependence of the positional specificity of linoleic acid oxygenation it is observed that at pH-values higher than 7.5 this enzyme constitutes a linoleate 13-lipoxygenase whereas at lower pH, (9S)-hydroperoxy-(10E,12Z)-octadecadienoate is the major reaction product. The structural basis for this variable reaction specificity is explored by site directed mutagenesis studies. Site-directed mutagenesis of Gln599 to His (Gln599His) converts the enzyme to a pure 13-lipoxygenase. The reaction specificity of certain LOX-isoforms is not an absolute enzyme property but may be impacted by reaction conditions such as pH of the reaction mixture; product: variable positional specificity of linoleic acid oxygenation depending on the pH of the reaction mixture. Below pH 7.5, (10E,12Z)-9-hydroperoxy-10,12-octadecadienoate is the major reaction product whereas at higher pH (9Z,11E)-13-hydroperoxy-9,11-octadecadienoate is dominant. (9Z,11E)-13-hydroperoxy-9,11-octadecadienoate is preferentially formed as S enantiomer (85%) and the S/R-ratio does hardly vary over the entire pH-range. In contrast, the enantiomers composition of (10E,12Z)-9-hydroperoxy-10,12-octadecadienoate is pH-dependent. Below pH 7.5 a strong preponderance of the S enantiomer is observed. At higher pH-values the relative share of (9R,10E,12Z)-9-hydroperoxy-10,12-octadecadienoate becomes increasingly abundant reaching a 1:1 ratio at pH 9)
Source tissue: seed
Variants: Q599F (the wild-type enzyme is a linoleate 13-LOX above pH 7.5, below this value it functions as a linoleate 9-LOX. The mutant loses its 13-LOX activity at higher pH-values. At pH-values above 7.5 a rather unspecific product pattern (1:1 ratio of 13-hydroperoxy-(10E,12Z)-octadecadienoate and 9-hydroperoxy-(10E,12Z)-octadecadienoate) is observed with the mutant enzyme. The unspecific oxygenation reaction is also indicated by the R/S-ratio (4:6) of the major reaction products); Q599H (the mutation converts the enzyme to a linoleate 13-LOX lacking any pH sensitivity. The pH optimum remains unaffected, and the major product isomers are in the S-configuration)
Subunits: x * 99500, calculated from sequence
Molecular weight: 99500 Da (x * 99500, calculated from sequence)
pH optimum: 8
Cloning: expressed as a His-tagged fusion protein in Escherichia coli

Burow, G.B.; Gardner, H.W.; Keller, N.P. A peanut seed lipoxygenase responsive to Aspergillus colonization (2000), Plant Mol. Biol., 42, 689-701.
Organisms: Arachis hypogaea
Substrates and products: linoleate + O2 -> (10E,12Z)-9-hydroperoxy-10,12-octadecadienoate + (9Z,11E)-13-hydroperoxy-9,11-octadecadienoate (product: the linoleic acid oxidation products are ca. 70% and (9Z,11E)-13-hydroperoxy-9,11-octadecadienoate and 30% (10E,12Z)-9-hydroperoxy-10,12-octadecadienoate both of which are mainly the S-stereoisomer)
Expression: up-regulated (PnLOX1 expression is induced by wounding, methyl jasmonate and Aspergillus infection in mature seed)
Source tissue: cotyledon (constitutively expressed in cotyledons of immature seeds, no expression in untreated mature seeds); flower (high expression); root (low expression); seed (constitutively expressed in cotyledons and embryos of immature seeds)

Kim, E.S.; Choi, E.; Kim, Y.; Cho, K.; Lee, A.; Shim, J.; Rakwal, R.; Agrawal, G.K.; Han, O. Dual positional specificity and expression of non-traditional lipoxygenase induced by wounding and methyl jasmonate in maize seedlings (2003), Plant Mol. Biol., 52, 1203-1213.
Organisms: Zea mays
Substrates and products: linolenate + O2 -> (10E,12Z)-9-hydroperoxy-10,12-octadecadienoate + (9Z,11E)-13-hydroperoxy-9,11-octadecadienoate (product: the enzyme forms (9Z,11E)-13-hydroperoxy-9,11-octadecadienoate and (10E,12Z)-9-hydroperoxy-10,12-octadecadienoate in a 6:4 ratio. The R/S stereoconfiguration of the products is not determined)
Source tissue: seedling
Subunits: monomer (1 * 97000, recombinant enzyme including His-tag, SDS-PAGE)
Molecular weight: 97000 Da (1 * 97000, recombinant enzyme including His-tag, SDS-PAGE)
Cloning: expression in Escherichia coli

Wang, R.; Shen, W.; Liu, L.; Jiang, L.; Liu, Y.; Su, N.; Wan, J. A novel lipoxygenase gene from developing rice seeds confers dual position specificity and responds to wounding and insect attack (2008), Plant Mol. Biol., 66, 401-414.
Organisms: Oryza sativa
Natural substrates and products: linoleate + O2 -> (9S,10E,12Z)-9-hydroperoxy-10,12-octadecadienoate + (9Z,11E,13S)-13-hydroperoxy-9,11-octadecadienoate (product: the ratio of (9Z,11E,13S)-13-hydroperoxy-9,11-octadecadienoate to (9S,10E,12Z)-9-hydroperoxy-10,12-octadecadienoate is 4:3)
Substrates and products: linoleate + O2 -> (9S,10E,12Z)-9-hydroperoxy-10,12-octadecadienoate + (9Z,11E,13S)-13-hydroperoxy-9,11-octadecadienoate (product: dual positional specificity. The ratio of (10E,12Z)-9-hydroperoxy-10,12-octadecadienoate to (9Z,11E)-13-hydroperoxy-9,11-octadecadienoate is 4:3. Both products are predominantly in the S configuration)
Function: physiological function (OsLOX1 is likely to be the main LOX involved in rice response to biotic and wounding stress. 13-LOX pathway products (such as (Z)-3-hexenyl acetate) protect plants against herbivores by inducing the production of several defence molecules and by attracting herbivore predators. products of 9-LOXs might participate in plant resistance to insect attack, as well)
Expression: down-regulated (transformants with a lower level of OsLOX1 expression are less able to tolerate brown planthopper attack); up-regulated (transformants with enhanced level of OsLOX1 expression are more resistant to brown planthopper attack)
Source tissue: seed (OsLOX1 transcripts are detected at low abundance in immature seeds and newly germinated seedlings, but accumulate rapidly and transiently in response to wounding or brown planthopper attack, reaching a peak 3 h after wounding and 6 h after insect feeding); seedling (OsLOX1 transcripts are detected at low abundance in immature seeds and newly germinated seedlings, but accumulate rapidly and transiently in response to wounding or brown planthopper attack, reaching a peak 3 h after wounding and 6 h after insect feeding)
Subunits: monomer (1 * 105000, recombinant enzyme including His-tag, SDS-PAGE)
Molecular weight: 105000 Da (1 * 105000, recombinant enzyme including His-tag, SDS-PAGE)
pH optimum: 4.8
Cloning: expression in Escherichia coli

Veronico, P.; Giannino, D.; Melillo, M.T.; Leone, A.; Reyes, A.; Kennedy, M.W.; Bleve-Zacheo, T. A novel lipoxygenase in pea roots. Its function in wounding and biotic stress (2006), Plant Physiol., 141, 1045-1055.
Organisms: Pisum sativum
Substrates and products: arachidonate + O2 -> ? (specific activity is 13% of the activity with linoleate; product: products not determined); linoleate + O2 -> (10E,12Z)-9-hydroperoxy-10,12-octadecadienoate + (9Z,11E)-13-hydroperoxy-9,11-octadecadienoate (product: the ratio of 9-hydroperoxy-(10E,12Z)-octadecadienoate to 13-hydroperoxy-(10E,12Z)-octadecadienoate is 3:1); linolenate + O2 -> ? (specific activity is 17% of the activity with linoleate. The R/S stereoconfiguration of the product is not determined; product: products not determined)
Specific activity: 1.35 µmol/min/mg (activity with linoleate)
Function: physiological function (LOXN2 may be involved in late mechanisms of host resistance)
Expression: down-regulated (LOXN2 transcription is monitored in roots after mechanical injury and during nematode infection. The message peaks at 3 and 24 h after wounding in both genotypes and is more abundant in the resistant than in the susceptible pea. In nematode-infected roots, transcription of several LOX genes is triggered except LOXN2, which is repressed in both genotypes)
Source tissue: root (LOXN2 message is widespread in the cortex and endodermis of healthy roots, but specifically localized at high level in the cells bordering the nematode-induced syncytia of infected roots. In uninfected roots, the transcript is visualized in cortical and endodermal cells. In resistant infected roots, faint and infrequent signal spots are observed in the cortex, but LOXN2 message is abundant in the outer cells surrounding the vascular cylinder, in those cells injured by nematode penetration and those flanking the induced syncytia. In susceptible infected roots, the transcript is detected in cortical cells damaged by nematode invasion and undergoing necrosis, and in parenchymatous cells of the vascular cylinder strictly related to syncytia development)
Subunits: x * 94000, SDS-PAGE
Molecular weight: 94000 Da (x * 94000, SDS-PAGE)
Cloning: expression in Pichia pastoris

Skrzypczak-Jankun, E.; Amzel, L.M.; Kroa, B.A.; Funk, M.O. Jr. Structure of soybean lipoxygenase L3 and a comparison with its L1 isoenzyme (1997), Proteins, 29, 15-31.
Organisms: Glycine max
Substrates and products: linoleate + O2 -> (9R,10E,12Z)-9-hydroperoxy-10,12-octadecadienoate + (9Z,11E,13R)-13-hydroperoxy-9,11-octadecadienoate (product: the enzyme delivers a 50:50 mixture of (9R,10E,12Z)-9-hydroperoxy-10,12-octadecadienoate + (9Z,11E,13R)-13-hydroperoxy-9,11-octadecadienoate, with higher turn out of R stereoisomers over S isomers (60:40))
Source tissue: seed
Crystal structure: comparison of the structure of lipoxygenase L3 with its L1 isoenzyme

Chechetkin, I.R.; Osipova, E.V.; Antsygina, L.L.; Gogolev, Y.V.; Grechkin, A.N. Oxidation of glycerolipids by maize 9-lipoxygenase and its A562G mutant (2011), Chem. Phys. Lipids, 164, 216-220.
Organisms: Zea mays
Natural substrates and products: linoleate + O2 -> (9S,10E,12Z)-9-hydroperoxy-10,12-octadecadienoate; linoleate + O2 -> (9Z,11E,13S)-13-hydroperoxyoctadeca-9,11-dienoate; both the wild type ZmLOX and A562G mutant dioxygenate monolinolenoylglycerol and 2-linoleoyl-sn-glycero-3-phosphorylcholine, the latter being a poor substrate. Both oxidize the monolinolenoylglycerol predominantly into (9S)-hydroperoxide. The oxidation of 2-linoleoyl-sn-glycero-3-phosphorylcholine exhibits limited regio- and stereospecificity: the wild-type ZmLOX produces some predominance of (13S)-hydroperoxide. In contrast, the A562G mutant produces some excess of (9S)-hydroperoxide
Substrates and products: (9Z,12Z,15Z)-octadeca-9,12,15-trienoic acid + O2 -> ?; 1,2-di-O-alpha-linolenoyl-3-O-beta-D-galactopyranosyl-sn-glycerol + O2 -> ? (low activity with the wild-type enzyme, no activity with mutant A562G); 2-linoleoyl-sn-glycero-3-phosphorylcholine + O2 -> ? (low activity of wild-type and A562G mutant. The wild-type enzyme predominantly produces (13S)-hydroperoxide. The A562G mutant form possesses lesser regio- and stereospecificity during the dioxygenation of lysoPC. It produces 28% of (10E,12Z)-9-hydroperoxide and 30% of (9Z,11E)-13-hydroperoxide along with 41% of (all-E)-hydroperoxides. While 9-hydroperoxide is present mainly (61%) as S-enantiomer, (9Z,11E)-13-hydroperoxide is nearly racemic); 2-linoleoyl-sn-glycero-3-phosphorylcholine + O2 -> ? (the wild-type ZmLOX produces predominantly (13S)-hydroperoxide. In contrast, the A562G mutant produces excessively (9S)-hydroperoxide. The oxidation of 2-linoleoyl-sn-glycero-3-phosphorylcholine exhibits the limited regio- and stereospecificity. But the A562G mutant form possesses lesser regio- and stereospecificity); linoleate + O2 -> (9S,10E,12Z)-9-hydroperoxyoctadeca-10,12-dienoate; monolinolenoylglycerol + O2 -> ? (isolated from flax leaves, both the wild-type ZmLOX and A562G mutant dioxygenate monolinolenoylglycerol. Both oxidize the monolinolenoylglycerol predominantly into (9S)-hydroperoxide. The A562G mutation does not affect the relative yield of 13-hydroperoxide, but increases the proportion of (13R)-enantiomer); monolinolenoylglycerol + O2 -> ? (wild-type enzyme and mutant A562G predominantly produce (9S)-hydroperoxide); Bulky polar heads of glycerolipids cannot penetrate into the LOX active site. Both (9S)- and (13S)-hydroperoxides can be produced when the substrate is arranged within LOX active site in the methyl end first orientation. 1-Linoleoyl-snglycero-3-phosphorylcholine is a poor substrate for both wild-type and A562G mutant. No activity of wild-type and mutant with 2-O-alpha-linolenoyl-3-O-beta-D-galactopyranosyl-sn-glycerol, dilinolenoylglycerol, and trilinolenoylglycerol; phosphorylcholine + O2 -> ? (activity with the wild-type enzyme, no activity with mutant A562G)
Function: the bulky polar heads of glycerolipids like monolinolenoylglycerol and 2-linoleoyl-sn-glycero-3-phosphorylcholine cannot penetrate into the LOX active site. Thus, both (9S)- and (13S)-hydroperoxides can be produced when substrate is arranged within LOX active site in the methyl end first orientation
Variants: A562G (site-directed mutagenesis, the mutant shows altered substrate specificity compared to the wild-type enzyme); A562G (the mutation does not affect the relative yield of 13-hydroperoxide, but increases the proportion of (13R)-enantiomer compared to the wild-type enzyme)
pH optimum: 7
Cloning: expression of wild-type and mutant enzymes in Escherichia coli strain Rosetta(DE3)pLysS

Wennman, A.; Oliw, E.H. Secretion of two novel enzymes, manganese 9S-lipoxygenase and epoxy alcohol synthase, by the rice pathogen Magnaporthe salvinii (2013), J. Lipid Res., 54, 762-775.
Organisms: Nakataea oryzae, Nakataea oryzae CBS 288.54
Substrates and products: (9E,11Z,15E)-octadeca-9,11,15-trienoic acid + O2 -> ? [Nakataea oryzae, Nakataea oryzae CBS 288.54]; (9Z,12Z)-octadeca-9,12-dienoic acid + O2 -> (9S,10E,12Z)-9-hydroperoxy-octadeca-10,12-dienoate (alpha-linoleate is converted via two intermediates, (9Z,11S,12Z)-11-hydroperoxy-9,12-octadecenoate and (9Z,11E,13R)-13-hydroperoxy-9,12-octadecadienoate, which are isomerized to the end product, probably after oxidation to peroxyl radicals, beta-fragmentation, and oxygen insertion at C-9) [Nakataea oryzae, Nakataea oryzae CBS 288.54]; (9Z,12Z,15Z)-octadeca-9,12,15-trienoic acid + O2 -> ? (gamma-linoleate is oxidized at C-9, C-11, and C-13) [Nakataea oryzae, Nakataea oryzae CBS 288.54]; cf. EC 1.13.11.45, LC- and GC-MS analysis product analysis, overview. Authentic (11S)-hydroperoxyoctadecadienoate is rapidly transformed to 9-hydroperoxyoctadecadienoate by 9S-MnLOX, and only traces of 13-hydroperoxyoctadecadienoate. 9S-MnLOX also partly transforms authentic (13R)-hydroperoxyoctadecadienoate to (9S)-hydroperoxyoctadecadienoate [Nakataea oryzae, Nakataea oryzae CBS 288.54]
Metals and ions: Fe2+ (Mn:Fe ratio is 1:0.05) [Nakataea oryzae]; Mn2+ (manganese 9S-lipoxygenase, 9S-LOX contains catalytic manganese, Mn:protein ratio is about 0.2:1, while the Mn:Fe ratio is 1:0.05) [Nakataea oryzae]; the catalytic metal of the 9S-LOX is manganese and not iron [Nakataea oryzae]
KM: 0.0037 mM for (9Z,12Z)-octadeca-9,12-dienoic acid (pH 9.0, 22°C) [Nakataea oryzae]
kcat: 8.3 s-1 for (9Z,12Z)-octadeca-9,12-dienoic acid (pH 9.0, 22°C) [Nakataea oryzae]
kcat/KM: 0.45 mM-1 s-1 for (9Z,12Z)-octadeca-9,12-dienoic acid (pH 9.0, 22°C) [Nakataea oryzae]
Function: evolution (9S-LOX contains catalytic manganese, and its sequence can be aligned with 77% identity to 13R-LOX with catalytic manganese lipoxygenase of the Take-all fungus. Alterations in the Sloane determinant of 9S-LOX and 13R-MnLOX with larger and smaller hydrophobic residues interconvert the regiospecifi c oxidation of 18:2 n-6, presumably by altering the substrate position in relation to oxygen insertion) [Nakataea oryzae]; 9S-MnLOX catalyzes hydrogen abstraction at C-11 and oxygenation at C-9 and C-11 in a suprafacial manner in analogy with 13R-MnLOX, EC 1.13.11.45 [Nakataea oryzae]
Localisation: extracellular (the enzyme is secreted) [Nakataea oryzae]
Source tissue: mycelium [Nakataea oryzae]
Variants: L350M (site-directed mutagenesis, the mutant shows increased specificity for 13S-lipoxygenation, EC 1.13.11.12, altered substrate specificity/regiospecific activity, overview) [Nakataea oryzae]; replacement Leu350 in 9S-MnLOX and changes the regiospecific oxidation of 18:2 n-6 in a consistent way, but the n-3 double bond of 18:3 n-3 can reduce this effect [Nakataea oryzae]
Subunits: x * 80000-90000, recombinant glycosylated enzyme, SDS-PAGE, x * 66000, recombinant deglycosylated enzyme, SDS-PAGE [Nakataea oryzae]
Molecular weight: 66000 Da (x * 80000-90000, recombinant glycosylated enzyme, SDS-PAGE, x * 66000, recombinant deglycosylated enzyme, SDS-PAGE) [Nakataea oryzae]
pH optimum: 9 (assay at) [Nakataea oryzae]
Temperature optimum: 22 °C (assay at) [Nakataea oryzae]
Stability: 9S-LOX activity is less robust during expression and purification, possibly due to proteolysis, stability is not improved by addition of 0.001 mM pepstatin A, 0.001 mM leupeptin, or 1 mM EDTA to the growth medium [Nakataea oryzae]
Storage: purified recombinant 9S-MnLOX can be stored for several weeks at 4°C with retained activity [Nakataea oryzae]
Cloning: recombinant expression in Pichia pastoris [Nakataea oryzae]
Purification: recombinant enzyme from Pichia pastoris by hydrophobic interaction chromatography, dialfiltration, and gel filtration [Nakataea oryzae]

Enzyme: EC 1.13.11.B6: linoleate 9/13-lipoxygenase.
Synonyms: 13/9 lipoxygenase, 13/9-LOX, 9-/13-LOXN2, 9-lipoxygenase, 9-LOX, 9/13-lipoxygenase, 9/13-LOX, Ca-LOC-1, dual positional specific LOX, linoleate 9 S-lipoxygenase, linoleate oxygen oxidoreductase, linolenate 9R-dioxygenase, lipoxygenase, LOX, lox1-St-2, LOX1-Zm1, LOX1:Md:1a, LOX1a, LOX2:Md:2a, LOX2a, manganese 9S-lipoxygenase, MoLOX1, OsLOX1, PnLOX1, S-LOX
KEGG pathways: Linoleic acid metabolism
MetaCyc pathways: 9-lipoxygenase and 9-allene oxide synthase pathway; 9-lipoxygenase and 9-hydroperoxide lyase pathway; divinyl ether biosynthesis I; linoleate metabolites biosynthesis
Hughes 1998, Protein: LOX1.3 (P09918), LOX1.2 (P14856) (LOX1.3 (P09918): L. cv. Bite; LOX1.2 (P14856): L. cv. Bite)
Hughes 2001a, Protein: lox1-St-2 (Q9SC16) (cv. Desiree)
Hughes 2001a, Names used: 13/9 lipoxygenase; 13/9-LOX; lox1-St-2
Palmieri-Thiers 2009, Protein: B6D1W5 (L., Leccino variety)
Palmieri-Thiers 2009, Names used: 9/13-LOX
Hughes 2001b, Names used: 9/13-lipoxygenase; 9/13-LOX
Santino 2003, Protein: lox (Q93YI8) (L. cv Mortarella)
Santino 2003, Names used: Ca-LOC-1
Hornung 2008, Protein: moLOX (B7FDE5)
Hornung 2008, Names used: MoLOX1
Burow 2000, Protein: Q9M5D3 (cv. Florunner)
Burow 2000, Names used: PnLOX1
Kim 2003, Protein: LOX (Q9LKL4) (cv. Golden Cross Bantam 70)
Kim 2003, Names used: LOX1-Zm1
Wang 2008, Protein: Q27PX2 (subsp. japonica, variety Beilu PL2)
Wang 2008, Names used: OsLOX1
Veronico 2006, Protein: loxN2 (Q14ST9) (subsp. transcaucasicum Govorov)
Veronico 2006, Names used: 9-/13-LOXN2
Skrzypczak-Jankun 1997, Protein: LOX1.3 (P09186) (cv. Provar)
Chechetkin 2011, Protein: Q9AXG8
Chechetkin 2011, Names used: 9-lipoxygenase; 9-LOX; LOX
Wennman 2013, Names used: linoleate 9 S-lipoxygenase [Nakataea oryzae]; manganese 9S-lipoxygenase [Nakataea oryzae]; S-LOX [Nakataea oryzae]